Pathway figure: Synthetic pathway of thiosemicarbazones Ia – Ig and IIa – IIg
Paper: Synthesis, Biological Evaluation and Ligand Based Pharmacophore Modeling of New Aromatic Thiosemicarbazones as Potential Anticancer Agents. A. Karaküçük-İyidoğan, et al. Pharm Chem J. 2019;53(2):139-149. PMC7089137, Scheme 1

Caption: Synthetic pathway of thiosemicarbazones Ia – Ig and IIa – IIg. Reagents and conditions: (a) NH2NH2.H2O (98%), Et2O, rt, 24 h; (b) appropriate aldeyhde in MeOH, reflux.
